THI21 (SGD:S000006179)
GO-CAM causal activity model. Organism: Saccharomyces cerevisiae S288C.

Annotated activities:
- THI21 has hydroxymethylpyrimidine kinase activity [direct assay: PMID 15614489]
- THI21 acts in thiamine biosynthetic process [genetic interaction: PMID 10383756]
- THI21 has phosphomethylpyrimidine kinase activity [genetic interaction: PMID 10383756]